The Soy Protein NanoParticle (SPNP) Family (TC 1.D.243)
=======================================================

Transporter Classification Database family. Class 1: Channels/Pores; subclass 1.D: Non-Ribosomally Synthesized Channels.

The Soy Protein NanoParticle (SPNP) Family. Enhanced curcumin transport across epithelial barriers by mucus-permeable soy protein nanoparticles has been reported to be mediated by dual transcytosis pathways. Nanocarrier-delivered bioactive compounds are desirable because of their improved stability and applicability, but their bioavailability is limited due to strong mucus and epithelial cell barriers. A series of self-assembled soy protein nanoparticles (SPNPs) with different mucus permeabilities were prepared, and their delivery efficiency upon Curcumin (Cur) encapsulation was evaluated (Yuan et al. 2024). The formed SPNPs-Cur exhibited high compatibility and cellular antioxidant accessibility. SPNPs enhanced the cellular uptake and transmembrane permeation of Cur, and this especially promoted the transport of proto-Cur in addition to Cur metabolites. The SPNPs with the rapid mucus diffusion capacity presented more efficient transcytosis across the Caco-2 cell monolayer, which was mediated by a combination of paracellular and transcellular pathways. Thus, mucus-permeable soy protein nanoparticles provide a promising delivery system for improving the bioavailability of bioactive compounds such as curcumin..